Bethanechol Drug Metabolism (SMP0130925, PW132593)

Organism: Homo sapiens
Category: Metabolite Pathway / Metabolic

Proteins
Solute carrier organic anion transporter family member 1B1 (SLCO1B1, Q9Y6L6)

Compounds and other labels in the diagram
Bethanechol; Liver

Description
Bethanechol is a drug that is not metabolized by the human body as determined by current research and biotransformer analysis. Bethanechol passes through the liver and is then excreted from the body mainly through the kidney.

References
PMID 29126136, PMID 10358072, PMID 10601278, PMID 10644574